Reaction: diphosphate + H2O = H(+) + 2 phosphate
Mass and charge balanced.
Compounds:
- diphosphate (MNXM11; chebi:33019), HO7P2, charge -3, SMILES [H]OP(=O)([O-])OP(=O)([O-])[O-]
- H2O (WATER; mnx:WATER), H2O, charge 0, SMILES [H]O[H]
- H(+) (MNXM1; mnx:PROTON), H, charge 1, SMILES [H+]
- phosphate (MNXM9; chebi:43474), HO4P, charge -2, SMILES [H]OP(=O)([O-])[O-]

The same reaction in each source database:
- BiGG: H+ + 2 Phosphate = H2O H2O + Diphosphate
- BiGG: 2 Phosphate = H2O H2O + Diphosphate
- KEGG: Diphosphate + H2O <=> 2 Orthophosphate
- MetaCyc: H2O + diphosphate => H+ + 2 phosphate
- Rhea: diphosphate + H2O = 2 phosphate + H(+)
- SABIO-RK: H2O + Diphosphate = 2 Phosphate
- ModelSEED: H2O + PPi = 2 Phosphate + H+
- VMH: Water + Diphosphate => h + 2 hydrogenphosphate

Names: Inorganic diphosphatase; Inorganic pyrophosphatase; Inorganic diphosphatase, endoplasmic reticulum; Inorganic diphosphatase, nuclear; Pyrophosphate phosphohydrolase; diphosphate phosphohydrolase; pyrophosphate phosphohydrolase; Diphosphate phosphohydrolase; R00004; inorganic diphosphatase; inorganic diphosphatase (one proton translocation); inorganicdiphosphatase; INORGPYROPHOSPHAT-RXN.d; INORGPYROPHOSPHAT-RXN.m; INORGPYROPHOSPHAT-RXN.v; rxn409_g; INORGPYROPHOSPHAT-RXN.e; INORGPYROPHOSPHAT-RXN.n; alkaline phosphatase; acid phosphatase; adenylylsulfatase
EC numbers: 3.1.3; 3.1.3.1 (alkaline phosphatase); 3.1.3.2 (acid phosphatase); 3.6.1; 3.6.1.1 (inorganic diphosphatase); 3.6.2.1 (adenylylsulfatase)
Source identifiers: BiGG IDP_h, BiGG IDPh, BiGG IDPh_1, BiGG IDPm, BiGG PPA, BiGG PPAer, BiGG PPAm, BiGG PPAn, BiGG r0009, KEGG R00004, MetaCyc INORGPYROPHOSPHAT-RXN, Rhea 24576, SABIO-RK 76, ModelSEED rxn00001, ModelSEED rxn27946, ModelSEED rxn27947, ModelSEED rxn27948, ModelSEED rxn32487, ModelSEED rxn38157, ModelSEED rxn38158, VMH PPA, VMH PPAer, VMH PPAm, VMH PPAn, VMH r0009
MetaNetX MNXR145285
